S6K1 in ER-positive breast cancer
The role of S6K1 in ER-positive breast cancer. Marina K. Holz. Cell Cycle. 2012 Sep 1;11(17):3159-3165. PMC3466514, F1

Figure 1. Reciprocal crosstalk between estrogen receptor (ER) α and growth factor receptor signaling pathways. Growth factor receptors activate phosphatidylinositol 3-kinase (PI3K) and MAPK signaling pathways. The effectors of these pathways, including ERK, RSK and S6K1 can then phosphorylate and activate ERα. ERα can also become activated by binding of its ligand, estrogen. When activated, ERα dimerizes, translocates to the nucleus, binds DNA and activates transcription of genes encoding components of growth factor signaling pathways, promoting a positive feed-forward pathway activation loop.

Text mining of the figure suggests these Homo sapiens genes: EGF, TSC1, PDK1, IRS1, PTEN, EGFR, ERBB2, IGF1R, TGFA
